Organism: Homo sapiens

Receptors in cell-cell communication lists:
ERBB2 (Receptor tyrosine-protein kinase erbB-2): listed by Cellinker (via LIANA)

Ligand: CPNE3
Protein name: Copine-3